Reaction: 5-dehydroepisterol + H(+) + NADPH = NADP(+) + 24-methylenecholesterol
Mass and charge balanced.

The same reaction in each source database:
- MetaCyc: chalinasterol + NADP+ <= ergosta-5,7,24(28)-trien-3beta-ol + NADPH + H+
- ModelSEED: NADP + 24-Methylenecholesterol = NADPH + H+ + 5-Dehydroepisterol

Names: 7-dehydrocholesterol reductase
EC numbers: 1.3.1.21 (7-dehydrocholesterol reductase)
Source identifiers: MetaCyc RXN-707, ModelSEED rxn48122
MetaNetX MNXR121894
